Curated chemical-gene interactions, Comparative Toxicogenomics Database
Organism: Mus musculus

Interactions in context:
- the compound inhibits the reaction [Ethanol results in increased cleavage of CASP3 protein] (PMID 29044621)
- the compound inhibits the reaction [Ethanol results in increased phosphorylation of ERN1 protein] (PMID 29044621)
- GABRA1 protein affects the reaction [the compound results in increased uptake of Chlorides] (PMID 12490572)
- GABRB2 protein affects the reaction [the compound results in increased uptake of Chlorides] (PMID 12490572)
- the compound inhibits the reaction [Ethanol results in increased activity of GPT protein] (PMID 29044621)
- the compound inhibits the reaction [Ethanol results in increased expression of MAP3K5 protein] (PMID 29044621)
- the compound inhibits the reaction [Ethanol results in increased expression of MAPK8 protein] (PMID 29044621)

Effects on cell and tissue processes:
- the compound inhibits the reaction [Ethanol results in increased apoptotic process], in Hepatocytes (PMID 29044621)
- the compound inhibits the reaction [platycodin D results in decreased behavioral response to pain] (PMID 12357389)
- the compound inhibits the reaction [Ethanol results in increased cholesterol biosynthetic process], in Serum (PMID 29044621)
- the compound inhibits the reaction [Ethanol results in increased cholesterol biosynthetic process], in Hepatocytes (PMID 29044621)
- the compound inhibits the reaction [Ethanol results in increased L-aspartate:2-oxoglutarate aminotransferase activity], in Serum (PMID 29044621)
- the compound inhibits the reaction [[Ethanol results in increased lipid catabolic process] which results in increased abundance of Malondialdehyde], in Hepatocytes (PMID 29044621)
- the compound results in decreased regulation of membrane potential, in Cerebral Cortex (PMID 21336585)

Compound: Muscimol (MeSH D009118)
